MNXR157607: Galactolipid galactosyltransferase(20:5(5Z,8Z,11Z,14Z,17Z)/16:1(9Z))

Reaction: 1,2-Diacyl-sn-glycerol(14:0/16:2(9Z,12Z)) (MNXM1091500) + Digalactosyl-diacylglycerol(20:5(5Z,8Z,11Z,14Z,17Z)/16:1(9Z)) (MNXM1092845) = 1,2-Diacyl-3-O-galactosyl-sn-glycerol(14:0/16:2(9Z,12Z)) (MNXM1093364) + 1,2-Diacyl-3-O-galactosyl-sn-glycerol(20:5(5Z,8Z,11Z,14Z,17Z)/16:1(9Z)) (MNXM1093378)
Not balanced or not checked.
Compounds:
- 1,2-Diacyl-sn-glycerol(14:0/16:2(9Z,12Z)) (MNXM1091500; biggM:12dgr140162n4)
- Digalactosyl-diacylglycerol(20:5(5Z,8Z,11Z,14Z,17Z)/16:1(9Z)) (MNXM1092845; biggM:dgdg205n31619Z)
- 1,2-Diacyl-3-O-galactosyl-sn-glycerol(14:0/16:2(9Z,12Z)) (MNXM1093364; biggM:mgdg140162n4)
- 1,2-Diacyl-3-O-galactosyl-sn-glycerol(20:5(5Z,8Z,11Z,14Z,17Z)/16:1(9Z)) (MNXM1093378; biggM:mgdg205n31619Z)

The same reaction in each source database:
- BiGG GGGT_EPA_HDE_9_h (Galactolipid galactosyltransferase(20:5(5Z,8Z,11Z,14Z,17Z)/16:1(9Z))): Digalactosyl-diacylglycerol(20:5(5Z,8Z,11Z,14Z,17Z)/16:1(9Z)) + 1,2-Diacyl-sn-glycerol(14:0/16:2(9Z,12Z)) = 1,2-Diacyl-3-O-galactosyl-sn-glycerol(20:5(5Z,8Z,11Z,14Z,17Z)/16:1(9Z)) + 1,2-Diacyl-3-O-galactosyl-sn-glycerol(14:0/16:2(9Z,12Z))
